Canadian Rare Diseases: Models and Mechanisms (RDMM) Network pathway map
Global partnerships in rare disease research. Sanja Rogic, et al. Dis Model Mech. 2025 Jul 1;18(7). PMC12352283, F1

The Canadian Rare Diseases: Models and Mechanisms (RDMM) Network pathway map. There are two main entry points into the network. Model organism (MO) researchers join by registering their expertise in the RDMM Registry, whereas clinicians submit a two-page Connection Application that specifies a human gene of interest and outlines the genetic evidence suggesting that the gene (or variants within it) is disease causing. These applications are reviewed by the Clinical Advisory Committee (CAC), which evaluates them using established criteria. Approved applications are forwarded to the Bioinformatics Core (BIC), which uses the Registry to identify suitable MO researchers who can study the proposed gene. The BIC prepares a report for the Scientific Advisory Committee (SAC), which evaluates the identified matches and invites one or more MO scientists to apply for funding. Following the review of the two-page MO Proposal Applications, the SAC awards the successful applicants $30,000 CAD to initiate immediate collaborative experiments
